Left side:
- butanoyl-CoA [butyryl-CoA(4−)]: CHEBI:57371; formula C25H38N7O17P3S, charge -4; SMILES CCCC(=O)SCCNC(=O)CCNC(=O)[C@H](O)C(C)(C)COP(=O)([O-])OP(=O)([O-])OC[C@H]1O[C@@H](n2cnc3c(N)ncnc32)[C@H](O)[C@@H]1OP(=O)([O-])[O-]
- NAD(+) [NAD(1−)]: CHEBI:57540; formula C21H26N7O14P2, charge -1; SMILES NC(=O)c1ccc[n+]([C@@H]2O[C@H](COP(=O)([O-])OP(=O)([O-])OC[C@H]3O[C@@H](n4cnc5c(N)ncnc54)[C@H](O)[C@@H]3O)[C@@H](O)[C@H]2O)c1
Right side:
- (2E)-butenoyl-CoA [crotonoyl-CoA(4−)]: CHEBI:57332; formula C25H36N7O17P3S, charge -4; SMILES C/C=C/C(=O)SCCNC(=O)CCNC(=O)[C@H](O)C(C)(C)COP(=O)([O-])OP(=O)([O-])OC[C@H]1O[C@@H](n2cnc3c(N)ncnc32)[C@H](O)[C@@H]1OP(=O)([O-])[O-]
- NADH [NADH(2−)]: CHEBI:57945; formula C21H27N7O14P2, charge -2; SMILES NC(=O)C1=CN([C@@H]2O[C@H](COP(=O)([O-])OP(=O)([O-])OC[C@H]3O[C@@H](n4cnc5c(N)ncnc54)[C@H](O)[C@@H]3O)[C@@H](O)[C@H]2O)C=CC1
- H(+) [hydron]: CHEBI:15378; formula H, charge 1; SMILES [H+]
Reaction SMILES (left to right): CCCC(=O)SCCNC(=O)CCNC(=O)[C@H](O)C(C)(C)COP(=O)([O-])OP(=O)([O-])OC[C@H]1O[C@@H](N2C=NC3=C2N=CN=C3N)[C@H](O)[C@@H]1OP(=O)([O-])[O-].NC(=O)C1=CC=C[N+]([C@@H]2O[C@H](COP(=O)([O-])OP(=O)([O-])OC[C@H]3O[C@@H](N4C=NC5=C4N=CN=C5N)[C@H](O)[C@@H]3O)[C@@H](O)[C@H]2O)=C1>>C/C=C/C(=O)SCCNC(=O)CCNC(=O)[C@H](O)C(C)(C)COP(=O)([O-])OP(=O)([O-])OC[C@H]1O[C@@H](N2C=NC3=C2N=CN=C3N)[C@H](O)[C@@H]1OP(=O)([O-])[O-].NC(=O)C1=CN([C@@H]2O[C@H](COP(=O)([O-])OP(=O)([O-])OC[C@H]3O[C@@H](N4C=NC5=C4N=CN=C5N)[C@H](O)[C@@H]3O)[C@@H](O)[C@H]2O)C=CC1.[H+]
Status: approved, chemically balanced.

Enzymes curated in Swiss-Prot (2 proteins, 2 organisms):
- Euglena gracilis: TER, Trans-2-enoyl-CoA reductase (Q5EU90; physiological direction right-to-left; experimental; PMID:15569691)
- Vibrio cholerae serotype O1 (strain ATCC 39315 / El Tor Inaba N16961): fabV, Enoyl-[acyl-carrier-protein] reductase [NADH] 1 (Q9KRA3; physiological direction right-to-left; experimental; PMID:18032386)

Literature: PMID:15569691, PMID:3102464

These participants make up RHEA:52572: butanoyl-CoA + NAD(+) = (2E)-butenoyl-CoA + NADH + H(+)
Cross-references: MetaCyc RXN-12558; KEGG R01171
Specific form of: butanoyl-CoA + A = (2E)-butenoyl-CoA + AH2 (RHEA:25164)
